# Crp regulon

Organism: Bacteroides plebeius DSM 17135
Source: RegPrecise 3
Regulator type: Transcription factor
Regulation mode: activator
Size: 13 genes in 4 operons
Method: comparative genomics reconstruction; positions are relative to the first gene's start codon

Regulated operons:
Operon BACPLE_00736
  Site: TTTTATGTTATCCAACATATTC at -116 (score 5.5)
  BACPLE_00736: hypothetical protein
Operon crp
  Site: CTTTGTGCTTAATAACATGGTT at -16 (score 4.1)
  crp (BACPLE_02167): transcriptional regulator, Crp/Fnr family
Operon araP-araM-araR-araD-araA-araB
  Site: TTCTATGTTGAAAAACATCTGA at -89 (score 4.9)
  araP (BACPLE_02216): Predicted sodium-dependent arabinose transporter
  araM (BACPLE_02214): Aldose 1-epimerase (EC 5.1.3.3), L-arabinose mutarotase
  araR (BACPLE_02213): Predicted transcriptional regulator for arabinose utilization, NrtR family
  araD (BACPLE_02212): L-ribulose-5-phosphate 4-epimerase (EC 5.1.3.4)
  araA (BACPLE_02211): L-arabinose isomerase (EC 5.3.1.4)
  araB (BACPLE_02210): Ribulokinase (EC 2.7.1.16)
Operon fucR-fucI-fucA-fucK-fucP
  Site: AAATCTGTTCTTAAACATAGCT at -93 (score 4.6)
  fucR (BACPLE_02898): Transcriptional regulator of fucose utilization, GntR family
  fucI (BACPLE_02897): L-fucose isomerase (EC 5.3.1.25)
  fucA (BACPLE_02896): L-fuculose phosphate aldolase (EC 4.1.2.17)
  fucK (BACPLE_02895): L-fuculokinase (EC 2.7.1.51)
  fucP (BACPLE_02894): L-fucose permease

Regulator family: CRP
Regulator locus tag: BACPLE_02167
Regulog: Crp - Bacteroidaceae
